High Fructose Corn Syrup
Mus musculus, Comparative Toxicogenomics Database, MeSH D066248

High Fructose Corn Syrup results in increased expression of mRNA:
- Acot4, Adra1d, Akr1c19, Aldh1a1, Aldh1l2, Aldh3a1, Alox15, Alox8, Aloxe3, Ccl2, Ccnd3, Chrnb2, Cox4i2, Cyp2b10, Cyp2b9, Cyp2c29, Cyp2c37, Cyp2c50, Cyp2c55, Cyp2c66, Fbp2, Fgf2, Fmo2, G0s2, Gadd45b, Galk1, Gnpat, Grik5, Gstm2, Gstm6, Il21, Il36rn, Ing1, Itpr3, Kcnn2, Krt19, Mc4r, Or1ak2, Or1o4, Or4c11, Or5j3, Or8b36, Oxsm, Pdhx, Pdia4, Pdk4, Pmf1, Ran, Slc28a1, Slc2a3, Srebf2, Tnf, Tnfrsf10b, Tnfrsf4, Vmn1r71 (PMID 20111022)

High Fructose Corn Syrup results in decreased expression of mRNA:
- Abca8a, Apoc2, Apod, Ccl21a, Hsd17b13, Mdh1, Ndufa5, Ndufaf1, Ndufs4, Ppargc1a, Scd1, Scd4, Slc25a12, Slc25a25, Slc25a33 (PMID 20111022)

Interactions in context:
- [Sodium Glutamate co-treated with High Fructose Corn Syrup] results in decreased expression of ABCA8A mRNA (PMID 20111022)
- [Sodium Glutamate co-treated with High Fructose Corn Syrup] results in increased expression of ACOT2 mRNA (PMID 20111022)
- [Sodium Glutamate co-treated with High Fructose Corn Syrup] results in increased expression of ACOT4 mRNA (PMID 20111022)
- [Sodium Glutamate co-treated with High Fructose Corn Syrup] results in increased expression of AKR1C19 mRNA (PMID 20111022)
- [Sodium Glutamate co-treated with High Fructose Corn Syrup] results in increased expression of ALDH1A1 mRNA (PMID 20111022)
- [Sodium Glutamate co-treated with High Fructose Corn Syrup] results in increased expression of ALDH1L2 mRNA (PMID 20111022)
- [Sodium Glutamate co-treated with High Fructose Corn Syrup] results in increased expression of ALOX15 mRNA (PMID 20111022)
- [Sodium Glutamate co-treated with High Fructose Corn Syrup] results in increased expression of APOC2 mRNA (PMID 20111022)
- [Ethanol co-treated with High Fructose Corn Syrup co-treated with lard] results in decreased expression of BDNF protein (PMID 37054933)
- m-trifluoromethyl-diphenyl diselenide inhibits the reaction [[Ethanol co-treated with High Fructose Corn Syrup co-treated with lard] results in decreased expression of BDNF protein] (PMID 37054933)
- [Sodium Glutamate co-treated with High Fructose Corn Syrup] results in increased expression of CASP6 mRNA (PMID 20111022)
- [lard co-treated with Ethanol co-treated with High Fructose Corn Syrup] results in increased activity of CAT protein (PMID 37023972)
- m-trifluoromethyl-diphenyl diselenide inhibits the reaction [[lard co-treated with Ethanol co-treated with High Fructose Corn Syrup] results in increased activity of CAT protein] (PMID 37023972)
- [Sodium Glutamate co-treated with High Fructose Corn Syrup] results in decreased expression of CCL21A mRNA (PMID 20111022)
- [Sodium Glutamate co-treated with High Fructose Corn Syrup] results in increased expression of CCND3 mRNA (PMID 20111022)
- [Sodium Glutamate co-treated with High Fructose Corn Syrup] results in increased expression of CD81 mRNA (PMID 20111022)
- [Sodium Glutamate co-treated with High Fructose Corn Syrup] results in increased expression of COX4I2 mRNA (PMID 20111022)
- [Ethanol co-treated with High Fructose Corn Syrup co-treated with lard] results in decreased expression of CREB1 protein (PMID 37054933)
- m-trifluoromethyl-diphenyl diselenide inhibits the reaction [[Ethanol co-treated with High Fructose Corn Syrup co-treated with lard] results in decreased expression of CREB1 protein] (PMID 37054933)
- [lard co-treated with Ethanol co-treated with High Fructose Corn Syrup] results in decreased activity of CS protein (PMID 37023972)
- m-trifluoromethyl-diphenyl diselenide inhibits the reaction [[lard co-treated with Ethanol co-treated with High Fructose Corn Syrup] results in decreased activity of CS protein] (PMID 37023972)
- [Sodium Glutamate co-treated with High Fructose Corn Syrup] results in increased expression of CYP2B10 mRNA (PMID 20111022)
- [Sodium Glutamate co-treated with High Fructose Corn Syrup] results in increased expression of CYP2B9 mRNA (PMID 20111022)
- [Sodium Glutamate co-treated with High Fructose Corn Syrup] results in increased expression of CYP2C37 mRNA (PMID 20111022)
- [Sodium Glutamate co-treated with High Fructose Corn Syrup] results in increased expression of CYP2C55 mRNA (PMID 20111022)
- [Sodium Glutamate co-treated with High Fructose Corn Syrup] results in increased expression of CYP2C66 mRNA (PMID 20111022)
- [Sodium Glutamate co-treated with High Fructose Corn Syrup] results in increased expression of CYP3A44 mRNA (PMID 20111022)
- [Sodium Glutamate co-treated with High Fructose Corn Syrup] results in increased expression of CYP4A14 mRNA (PMID 20111022)
- [Sodium Glutamate co-treated with High Fructose Corn Syrup] results in increased expression of CYP7A1 mRNA (PMID 20111022)
- [Ethanol co-treated with High Fructose Corn Syrup co-treated with lard] results in decreased expression of DLG4 protein (PMID 37054933)
- m-trifluoromethyl-diphenyl diselenide inhibits the reaction [[Ethanol co-treated with High Fructose Corn Syrup co-treated with lard] results in decreased expression of DLG4 protein] (PMID 37054933)
- [Sodium Glutamate co-treated with High Fructose Corn Syrup] results in increased expression of ECH1 mRNA (PMID 20111022)
- [Sodium Glutamate co-treated with High Fructose Corn Syrup] results in increased expression of FAIM mRNA (PMID 20111022)
- [Sodium Glutamate co-treated with High Fructose Corn Syrup] results in increased expression of FMO2 mRNA (PMID 20111022)
- [Sodium Glutamate co-treated with High Fructose Corn Syrup] results in increased expression of G0S2 mRNA (PMID 20111022)
- [lard co-treated with Ethanol co-treated with High Fructose Corn Syrup] results in increased activity of G6PC3 protein (PMID 37023972)
- m-trifluoromethyl-diphenyl diselenide inhibits the reaction [[lard co-treated with Ethanol co-treated with High Fructose Corn Syrup] results in increased activity of G6PC3 protein] (PMID 37023972)
- [Sodium Glutamate co-treated with High Fructose Corn Syrup] results in increased expression of GADD45B mRNA (PMID 20111022)
- [Sodium Glutamate co-treated with High Fructose Corn Syrup] results in increased expression of GALK1 mRNA (PMID 20111022)
- [lard co-treated with Ethanol co-treated with High Fructose Corn Syrup] results in increased expression of GHSR protein (PMID 37023972)
- m-trifluoromethyl-diphenyl diselenide inhibits the reaction [[lard co-treated with Ethanol co-treated with High Fructose Corn Syrup] results in increased expression of GHSR protein] (PMID 37023972)
- [Sodium Glutamate co-treated with High Fructose Corn Syrup] results in increased expression of GLRX mRNA (PMID 20111022)
- [Sodium Glutamate co-treated with High Fructose Corn Syrup] results in decreased expression of GOT1 mRNA (PMID 20111022)
- [Sodium Glutamate co-treated with High Fructose Corn Syrup] results in increased expression of GRIK5 mRNA (PMID 20111022)
- [Ethanol co-treated with High Fructose Corn Syrup co-treated with lard] results in increased expression of GRIN2A protein (PMID 37054933)
- m-trifluoromethyl-diphenyl diselenide inhibits the reaction [[Ethanol co-treated with High Fructose Corn Syrup co-treated with lard] results in increased expression of GRIN2A protein] (PMID 37054933)
- [Ethanol co-treated with High Fructose Corn Syrup co-treated with lard] results in increased expression of GRIN2B protein (PMID 37054933)
- m-trifluoromethyl-diphenyl diselenide inhibits the reaction [[Ethanol co-treated with High Fructose Corn Syrup co-treated with lard] results in increased expression of GRIN2B protein] (PMID 37054933)
- [Sodium Glutamate co-treated with High Fructose Corn Syrup] results in increased expression of GSTM6 mRNA (PMID 20111022)
- [Sodium Glutamate co-treated with High Fructose Corn Syrup] results in increased expression of IDH2 mRNA (PMID 20111022)
- [lard co-treated with Ethanol co-treated with High Fructose Corn Syrup] results in increased expression of IL1B protein (PMID 37023972)
- m-trifluoromethyl-diphenyl diselenide inhibits the reaction [[Ethanol co-treated with High Fructose Corn Syrup co-treated with lard] results in increased expression of IL1B protein] (PMID 37054933)
- m-trifluoromethyl-diphenyl diselenide inhibits the reaction [[lard co-treated with Ethanol co-treated with High Fructose Corn Syrup] results in increased expression of IL1B protein] (PMID 37023972)
- [Sodium Glutamate co-treated with High Fructose Corn Syrup] results in decreased expression of IL21 mRNA (PMID 20111022)
- [lard co-treated with Ethanol co-treated with High Fructose Corn Syrup] results in decreased phosphorylation of IRS1 protein (PMID 37023972)
- m-trifluoromethyl-diphenyl diselenide inhibits the reaction [[lard co-treated with Ethanol co-treated with High Fructose Corn Syrup] results in decreased phosphorylation of IRS1 protein] (PMID 37023972)
- [Sodium Glutamate co-treated with High Fructose Corn Syrup] results in increased expression of ITPR3 mRNA (PMID 20111022)
- [lard co-treated with Ethanol co-treated with High Fructose Corn Syrup] results in decreased expression of LEPR protein (PMID 37023972)
- m-trifluoromethyl-diphenyl diselenide inhibits the reaction [[lard co-treated with Ethanol co-treated with High Fructose Corn Syrup] results in decreased expression of LEPR protein] (PMID 37023972)
- [Sodium Glutamate co-treated with High Fructose Corn Syrup] results in increased expression of MAOA mRNA (PMID 20111022)
- [Sodium Glutamate co-treated with High Fructose Corn Syrup] results in increased expression of MC4R mRNA (PMID 20111022)
- [Sodium Glutamate co-treated with High Fructose Corn Syrup] results in decreased expression of MDH1 mRNA (PMID 20111022)
- [Sodium Glutamate co-treated with High Fructose Corn Syrup] results in increased expression of NDUFA13 mRNA (PMID 20111022)
- [Sodium Glutamate co-treated with High Fructose Corn Syrup] affects the expression of NDUFA5 mRNA (PMID 20111022)
- [Sodium Glutamate co-treated with High Fructose Corn Syrup] results in increased expression of NDUFB8 mRNA (PMID 20111022)
- [Sodium Glutamate co-treated with High Fructose Corn Syrup] affects the expression of NDUFS4 mRNA (PMID 20111022)
- [Ethanol co-treated with High Fructose Corn Syrup co-treated with lard] results in increased expression of NLRP3 protein (PMID 37054933)
- m-trifluoromethyl-diphenyl diselenide inhibits the reaction [[Ethanol co-treated with High Fructose Corn Syrup co-treated with lard] results in increased expression of NLRP3 protein] (PMID 37054933)
- [Ethanol co-treated with High Fructose Corn Syrup co-treated with lard] results in increased expression of NOS2 protein (PMID 37054933)
- m-trifluoromethyl-diphenyl diselenide inhibits the reaction [[Ethanol co-treated with High Fructose Corn Syrup co-treated with lard] results in increased expression of NOS2 protein] (PMID 37054933)
- [Sodium Glutamate co-treated with High Fructose Corn Syrup] results in decreased expression of NR1I3 mRNA (PMID 20111022)
- [Ethanol co-treated with High Fructose Corn Syrup co-treated with lard] results in decreased expression of NTRK2 protein (PMID 37054933)
- m-trifluoromethyl-diphenyl diselenide inhibits the reaction [[Ethanol co-treated with High Fructose Corn Syrup co-treated with lard] results in decreased expression of NTRK2 protein] (PMID 37054933)
- [Sodium Glutamate co-treated with High Fructose Corn Syrup] results in increased expression of OR1AK2 mRNA (PMID 20111022)
- [Sodium Glutamate co-treated with High Fructose Corn Syrup] results in increased expression of OR1O4 mRNA (PMID 20111022)
- [Sodium Glutamate co-treated with High Fructose Corn Syrup] results in decreased expression of OR4C11 mRNA (PMID 20111022)
- [Sodium Glutamate co-treated with High Fructose Corn Syrup] results in decreased expression of OR8B36 mRNA (PMID 20111022)
- [Sodium Glutamate co-treated with High Fructose Corn Syrup] results in increased expression of PDHX mRNA (PMID 20111022)
- [Sodium Glutamate co-treated with High Fructose Corn Syrup] results in increased expression of PDIA4 mRNA (PMID 20111022)
- [Sodium Glutamate co-treated with High Fructose Corn Syrup] results in increased expression of PDK4 mRNA (PMID 20111022)
- [Sodium Glutamate co-treated with High Fructose Corn Syrup] results in increased expression of PLA2G12B mRNA (PMID 20111022)
- [Sodium Glutamate co-treated with High Fructose Corn Syrup] results in increased expression of PLCG1 mRNA (PMID 20111022)
- [Sodium Glutamate co-treated with High Fructose Corn Syrup] results in increased expression of PMF1 mRNA (PMID 20111022)
- [Sodium Glutamate co-treated with High Fructose Corn Syrup] results in decreased expression of PPARGC1A mRNA (PMID 20111022)
- [Sodium Glutamate co-treated with High Fructose Corn Syrup] results in decreased expression of PPRC1 mRNA (PMID 20111022)
- [Sodium Glutamate co-treated with High Fructose Corn Syrup] results in increased expression of PRDX2 mRNA (PMID 20111022)
- [Ethanol co-treated with High Fructose Corn Syrup co-treated with lard] results in increased expression of PTGS2 protein (PMID 37054933)
- [lard co-treated with Ethanol co-treated with High Fructose Corn Syrup] results in increased expression of PTGS2 protein (PMID 37023972)
- m-trifluoromethyl-diphenyl diselenide inhibits the reaction [[Ethanol co-treated with High Fructose Corn Syrup co-treated with lard] results in increased expression of PTGS2 protein] (PMID 37054933)
- m-trifluoromethyl-diphenyl diselenide inhibits the reaction [[lard co-treated with Ethanol co-treated with High Fructose Corn Syrup] results in increased expression of PTGS2 protein] (PMID 37023972)
- [Sodium Glutamate co-treated with High Fructose Corn Syrup] results in increased expression of PXMP2 mRNA (PMID 20111022)
- [Sodium Glutamate co-treated with High Fructose Corn Syrup] results in increased expression of RAN mRNA (PMID 20111022)
- [Sodium Glutamate co-treated with High Fructose Corn Syrup] results in increased expression of RARB mRNA (PMID 20111022)
- [Sodium Glutamate co-treated with High Fructose Corn Syrup] results in increased expression of RDH16 mRNA (PMID 20111022)
- [Sodium Glutamate co-treated with High Fructose Corn Syrup] results in decreased expression of SCD4 mRNA (PMID 20111022)
- [Sodium Glutamate co-treated with High Fructose Corn Syrup] results in decreased expression of SLC25A12 mRNA (PMID 20111022)
- [Sodium Glutamate co-treated with High Fructose Corn Syrup] results in decreased expression of SLC25A25 mRNA (PMID 20111022)
- [Sodium Glutamate co-treated with High Fructose Corn Syrup] results in decreased expression of SLC25A33 mRNA (PMID 20111022)
- [Sodium Glutamate co-treated with High Fructose Corn Syrup] results in decreased expression of SLC28A1 mRNA (PMID 20111022)
- [lard co-treated with Ethanol co-treated with High Fructose Corn Syrup] results in decreased expression of SLC2A14 protein (PMID 37023972)
- m-trifluoromethyl-diphenyl diselenide inhibits the reaction [[lard co-treated with Ethanol co-treated with High Fructose Corn Syrup] results in decreased expression of SLC2A14 protein] (PMID 37023972)
- [lard co-treated with Ethanol co-treated with High Fructose Corn Syrup] results in decreased expression of SLC2A2 protein (PMID 37023972)
- m-trifluoromethyl-diphenyl diselenide inhibits the reaction [[lard co-treated with Ethanol co-treated with High Fructose Corn Syrup] results in decreased expression of SLC2A2 protein] (PMID 37023972)
- [lard co-treated with Ethanol co-treated with High Fructose Corn Syrup] results in increased activity of SOD1 protein (PMID 37023972)
- [Sodium Glutamate co-treated with High Fructose Corn Syrup] results in increased expression of SREBF2 mRNA (PMID 20111022)
- [Sodium Glutamate co-treated with High Fructose Corn Syrup] results in increased expression of ST6GALNAC4 mRNA (PMID 20111022)
- [Ethanol co-treated with High Fructose Corn Syrup co-treated with lard] results in decreased expression of SYP protein (PMID 37054933)
- m-trifluoromethyl-diphenyl diselenide inhibits the reaction [[Ethanol co-treated with High Fructose Corn Syrup co-treated with lard] results in decreased expression of SYP protein] (PMID 37054933)
- [Ethanol co-treated with High Fructose Corn Syrup co-treated with lard] results in increased expression of TNF protein (PMID 37054933)
- [lard co-treated with Ethanol co-treated with High Fructose Corn Syrup] results in increased expression of TNF protein (PMID 37023972)
- m-trifluoromethyl-diphenyl diselenide inhibits the reaction [[Ethanol co-treated with High Fructose Corn Syrup co-treated with lard] results in increased expression of TNF protein] (PMID 37054933)
- m-trifluoromethyl-diphenyl diselenide inhibits the reaction [[lard co-treated with Ethanol co-treated with High Fructose Corn Syrup] results in increased expression of TNF protein] (PMID 37023972)
- [Sodium Glutamate co-treated with High Fructose Corn Syrup] results in decreased expression of TNFRSF10B mRNA (PMID 20111022)
- [Sodium Glutamate co-treated with High Fructose Corn Syrup] results in increased expression of TNFRSF4 mRNA (PMID 20111022)
- [Sodium Glutamate co-treated with High Fructose Corn Syrup] results in increased expression of VMN1R71 mRNA (PMID 20111022)

Effects on cell and tissue processes:
- [High Fructose Corn Syrup co-treated with Sodium Glutamate] results in increased adipose tissue development, in Viscera (PMID 20111022)
- [lard co-treated with Ethanol co-treated with High Fructose Corn Syrup] results in decreased cell redox homeostasis, in Liver (PMID 37023972)
- m-trifluoromethyl-diphenyl diselenide inhibits the reaction [[lard co-treated with Ethanol co-treated with High Fructose Corn Syrup] results in decreased cell redox homeostasis], in Liver (PMID 37023972)
- [lard co-treated with Ethanol co-treated with High Fructose Corn Syrup] results in decreased cholesterol homeostasis, in Liver (PMID 37023972)
- m-trifluoromethyl-diphenyl diselenide inhibits the reaction [[lard co-treated with Ethanol co-treated with High Fructose Corn Syrup] results in decreased cholesterol homeostasis], in Liver (PMID 37023972)
- [High Fructose Corn Syrup co-treated with Sodium Glutamate] results in increased triglyceride biosynthetic process, in Serum (PMID 20111022)
- High Fructose Corn Syrup results in increased triglyceride biosynthetic process, in Liver (PMID 20111022)
- [lard co-treated with Ethanol co-treated with High Fructose Corn Syrup] results in decreased triglyceride homeostasis, in Liver (PMID 37023972)
- m-trifluoromethyl-diphenyl diselenide inhibits the reaction [[lard co-treated with Ethanol co-treated with High Fructose Corn Syrup] results in decreased triglyceride homeostasis], in Liver (PMID 37023972)
